Pathway figure: MAPK signaling pathway and pharmacological modulators
Paper: The Level of TWIST1 expression determines the response of colon cancer cells to mitogen-activated protein kinases inhibitors. Tomasz Przybyla, et al. Saudi J Gastroenterol. 2018 Jan-Feb;24(1):37-45. PMC5848323, F3

Caption: Simplified scheme depicting the core components of MAPK signaling pathway and its pharmacological modulation at different levels
